Tead4 (MGI:MGI:106907)
GO-CAM causal activity model. Organism: Mus musculus.

Annotated activities:
- Tead4 has DNA binding [PMID 8702974]
- Tead4 has RNA polymerase II cis-regulatory region sequence-specific DNA binding; input Foxa2 [PMID 8702974]
- Tead4 acts causally upstream of or within cell fate commitment [PMID 22529382]
- Tead4 acts causally upstream of or within positive regulation of transcription by RNA polymerase II [PMID 16207754]
- Tead4 acts causally upstream of or within cell fate specification [PMID 18083014]
- Tead4 acts causally upstream of or within regulation of transcription by RNA polymerase II (input Eomes) [PMID 18083014]
- Tead4 acts causally upstream of or within trophectodermal cell fate commitment [PMID 18083014]
- Tead4 acts causally upstream of or within regulation of transcription by RNA polymerase II (input Fgfr2) [PMID 18083014]
- Tead4 acts causally upstream of or within blastocyst formation [PMID 18804437]
- Tead4 acts causally upstream of or within embryo implantation [PMID 18083014]
- Tead4 acts causally upstream of or within in utero embryonic development [PMID 18083014]
- Tead4 acts causally upstream of or within positive regulation of stem cell population maintenance [PMID 20516196]
- Tead4 has sequence-specific DNA binding [PMID 22529382]
Other statements:
- Tead4 (located in cytoplasm) [PMID 22529382]
- Tead4 (part of protein-DNA complex) [PMID 22529382]
- Tead4 (part of transcription regulator complex) [PMID 16207754]